Reaction: pimeloyl-[acyl-carrier protein]:L-alanine C-pimeloyltransferase (decarboxylating)
KEGG reaction R10124

## Equation
Pimeloyl-[acyl-carrier protein] + L-Alanine <=> 8-Amino-7-oxononanoate + Acyl-carrier protein + CO2

## Compounds
* CO2 (C00011, CO2)
* L-Alanine (C00041, C3H7NO2)
* Acyl-carrier protein (C00229, HSR)
* 8-Amino-7-oxononanoate (C01092, C9H17NO3)
* Pimeloyl-[acyl-carrier protein] (C19845, C7H11O3SR)

## Substrate-product pairs
* Acyl-carrier protein / Pimeloyl-[acyl-carrier protein] (RC00039)
* 8-Amino-7-oxononanoate / Pimeloyl-[acyl-carrier protein] (RC02725)

## Pathways
* Biotin metabolism (map00780)
* Metabolic pathways (map01100)
* Biosynthesis of cofactors (map01240)

## Modules
* Biotin biosynthesis, pimeloyl-ACP/CoA => biotin (M00123)
* Biotin biosynthesis, BioI pathway, long-chain-acyl-ACP => pimeloyl-ACP => biotin (M00573)
* Biotin biosynthesis, BioU pathway, pimeloyl-ACP/CoA => biotin (M00950)

## Enzymes
* 8-amino-7-oxononanoate synthase (EC 2.3.1.47)

## Orthologs
* 8-amino-7-oxononanoate synthase (bioF, K00652): Arabidopsis BIOF; E. coli bioF
